SynGO synapse annotation of Rps6
GO-CAM causal activity model. Organism: Rattus norvegicus.
Rationale: 14/5/2018 Pim rule: NAS_CPLX_1 rationale: Polyribosomes are present in dendritic spines (PMID:12165474, electron microscopy). RS6 is a generally accepted constituent of the ribosome. No functions of RS6 are known independent from the ribosomal complex. Inference to term 'ribosome (GO:0005840)' part_of 'postsynapse (GO:0098794)' is trivial. C_ref CC: PMID:12165474 (dendritic spine head) P_inf CC: SynGO ID #1636 P_inf CC additional: - Bayes et al.(2012), PMID:23071613, TableS1, prep:psd - Takamori et al.(2006), PMID:17110340, TableS1, prep:sv - Collins et al.(2006), PMID:16635246, consensus, prep:psd - Distler et al.(2014), PMID:25211037, Table S1, prep:synapse Complex membership: RS6 protein is a fixed member of the 40S ribosomal subunit complex. - Shown in crystal structure (PMID:28138070, see Fig.1, name: es6) - GO annotations to 'structural constituent of ribosome' (ISO and IEA). Experimental description: "PSD fractions were prepared from rat forebrains largely as previously described (4, 9)." p. 21004

Annotated activities:
1. activity of Rps6 [author statement without traceable support: PMID 15020595]
   occurs in: ribosome (part of postsynapse) [PMID 15020595]

Gene products: Rps6